MNXR191239: epoxide hydrolase

Reaction: Glycol (MNXM1107140) = an epoxide + H2O (WATER)
Not balanced or not checked.
EC numbers: 3.3.2.10 (soluble epoxide hydrolase)

The same reaction in each source database:
- ModelSEED rxn06254 (epoxide hydrolase; R02822): H2O + 2 H+ + Epoxide = Glycol
